# nicotinamide N-methyltransferase
EC 2.1.1.1
Class: Transferases > Transferring one-carbon groups > Methyltransferases
Systematic name: S-adenosyl-L-methionine:nicotinamide N-methyltransferase
Also called: nicotinamide methyltransferase

## Reaction
  S-adenosyl-L-methionine + nicotinamide = S-adenosyl-L-homocysteine + 1-methylnicotinamide

## Reactions in KEGG
  S-Adenosyl-L-methionine + Nicotinamide + H+ <=> S-Adenosyl-L-homocysteine + 1-Methylnicotinamide (R01269)

## Substrates
  S-adenosyl-L-methionine; nicotinamide

## Products
  S-adenosyl-L-homocysteine; 1-methylnicotinamide

## Pathways
  Nicotinate and nicotinamide metabolism (map00760)
  Metabolic pathways (map01100)

## Orthologs
  nicotinamide N-methyltransferase (NNMT, K00541): human NNMT

## History
  EC 2.1.1.1 created 1961

## References
  CANTONI GL. Methylation of nicotinamide with soluble enzyme system from rat liver. J Biol Chem 189:203-16 (1951) PMID:14832232
